Hydrogen sulfide biosynthesis in Mycobacterium bovis (strain BCG / Tokyo 172 / ATCC 35737 / TMC 1019)

Class: Sulfur metabolism

Sub-pathway: sulfite from sulfate
Member: Adenosine 5'-phosphosulfate reductase, gene cysH (JTY_2400), UniProt C1AQV5, EC 1.8.4.10
  [thioredoxin]-disulfide + sulfite + AMP + 2 H(+) = adenosine 5'-phosphosulfate + [thioredoxin]-dithiol [RHEA:21976]
  Cofactors: [4Fe-4S] cluster
  Location: Cytoplasm
  Function: Catalyzes the formation of sulfite from adenosine 5'-phosphosulfate (APS) using thioredoxin as an electron donor.
  Evidence for the pathway: by sequence model
